Transferred to 4.3.1.20
EC 4.2.1.38
Class: Lyases > Carbon-oxygen lyases > Hydro-lyases

Comment
  Transferred entry: erythro-3-hydroxyaspartate dehydratase. Now EC 4.3.1.20, erythro-3-hydroxyaspartate ammonia-lyase

History
  EC 4.2.1.38 created 1972, deleted 2001
